Olfr462 (MGI:MGI:3030296)
GO-CAM causal activity model. Organism: Mus musculus.

Annotated activities:
- Or4d2b acts causally upstream of or within sensory perception of smell [sequence alignment: PMID 14611657]
- Or4d2b acts causally upstream of or within G protein-coupled receptor signaling pathway [sequence alignment: PMID 14611657]
- Or4d2b has olfactory receptor activity [sequence alignment: PMID 14611657]
Other statements:
- Or4d2b (located in membrane) [sequence alignment: PMID 14611657]